Automatic matches of the figure's words to Homo sapiens gene names (unchecked): SRC, PTEN, PDK1, RHEB, BAD, MDM2
Automatic matches of the figure's words to Mus musculus gene names (unchecked): Src, Pten, Pdk1, Rheb, Bad, Mdm2

Caption: Schematic representation of the PI3K signaling pathway. Four major extracellular signals, growth factors, cytokines, hormones/chemokines, and integrins, activate PI3K, which transmit the signals through appropriate pathways to control diverse cellular processes, including cell cycle, apoptosis, DNA repair, senescence, angiogenesis, cellular metabolism, autophagy, and motility. The multiple effector kinase pathways activated by PI3K are highlighted in the figure.
Paper: Phosphatidylinositol 3-kinase (PI3K) inhibitors as cancer therapeutics. Akintunde Akinleye, et al. J Hematol Oncol. 2013;6:88-88. PMC3843585, F2
Pathway figure: The PI3K signaling pathway
